Benzo(a)pyrene
Mytilus galloprovincialis, Comparative Toxicogenomics Database, MeSH D001564

Benzo(a)pyrene results in decreased expression of mRNA:
- ABCG2, ATP5F1B, CALR, CAT, CTSZ, ESR1, ESR2, GSTP1, GUSB, HSP22, HSP27, MHC, PFK, REL, STK38, TOP2, TP53 (PMID 28651000)

Benzo(a)pyrene results in increased expression of mRNA:
- BI-1, CASP2, CASP8, CYTB, FGL2, FSTL1, LYZ, ND2, ND3, ND4, TUBB (PMID 28651000)

Benzo(a)pyrene affects the expression of mRNA:
- COX1, COX3, FGL1, HSP70, MPI, ND1, ND5, TOLLIP (PMID 28651000)

Benzo(a)pyrene results in increased expression of protein:
- ATP6 (PMID 24211336)
- CAT (PMID 12101783)

Benzo(a)pyrene results in decreased expression of protein:
- MPI (PMID 24211336)
- SOD2 (PMID 12101783)

Interactions in context:
- Cadmium inhibits the reaction [Benzo(a)pyrene results in increased expression of CAT protein] (PMID 12101783)
- [Benzo(a)pyrene co-treated with Copper] results in decreased expression of MPI protein (PMID 24211336)
- [Benzo(a)pyrene co-treated with Copper] results in increased expression of MVP protein (PMID 24211336)
- Cadmium inhibits the reaction [Benzo(a)pyrene results in decreased expression of SOD2 protein] (PMID 12101783)

Effects on cell and tissue processes:
- Benzo(a)pyrene results in increased cellular pigment accumulation, in Digestive System, Exocrine Glands (PMID 28651000)
- [Benzo(a)pyrene results in increased cellular pigment accumulation] which results in increased abundance of Lipofuscin, in Digestive System, Exocrine Glands (PMID 28651000)
- Benzo(a)pyrene results in increased DNA modification, in Digestive System, Exocrine Glands (PMID 28651000)
- [Benzo(a)pyrene results in increased DNA modification] which results in increased abundance of benzo(a)pyrene N2-dG adduct, in Digestive System, Exocrine Glands (PMID 28651000)
- Benzo(a)pyrene affects regulation of cytoskeleton organization, in Digestive System, Exocrine Glands (PMID 28651000)
